Bgn (MGI:MGI:88158)
Organism: Mus musculus
Type: Gene Ontology causal activity model

Annotated activities:
- Bgn has cytokine binding; input Tgfa [PMID 15572151]
- Bgn has extracellular matrix binding [PMID 18757743]
- Bgn has glycosaminoglycan binding [PMID 18757743]
Other statements:
- Bgn (located in cell surface) [PMID 2212616]
- Bgn (located in extracellular matrix (part of cell of skeletal muscle; part of upper arm muscle)) [PMID 16810681]
- Bgn (located in extracellular matrix) [PMID 23900597]
- Bgn (located in intracellular anatomical structure (part of cell of skeletal muscle; part of upper arm muscle)) [PMID 16810681]
- Bgn (located in sarcolemma (part of cell of skeletal muscle; part of skeletal musculature)) [PMID 16810681]